validoxylamine A (cpd25783) in ModelSEED biochemistry

formula C14H25NO8, charge 0, mass 335.0; SMILES OCC1=C[C@H](N[C@H]2C[C@H](CO)[C@@H](O)[C@H](O)[C@H]2O)[C@H](O)[C@@H](O)[C@@H]1O; InChIKey YCJYNBLLJHFIIW-MBABXGOBSA-N

Synonyms: (1S,2S,3R,6S)-4-(hydroxymethyl)-6-{[(1S,2S,3S,4R,5R)-2,3,4-trihydroxy-5-(hydroxymethyl)cyclohexyl]amino}cyclohex-4-ene-1,2,3-triol; (1S,4R,5S,6S)-4,5,6-trihydroxy-3-(hydroxymethyl)-N-[(1S,2S,3S,4R,5R)-2,3,4-trihydroxy-5-(hydroxymethyl)cyclohexyl]cyclohex-2-en-1-aminium

MetaCyc CPD-9669; ChEBI 111505

Formed in:
- H2O + validoxylamine A 7'-phosphate <=> Phosphate + H+ + validoxylamine A (rxn44350, EC 3.1.3.101)
Consumed in:
- validoxylamine A => valienone-7-phosphate + validone-7-phosphate (rxn25392)
- validoxylamine A + UDP-GLUCOSE <=> UDP + Valimon (rxn25393)
- UDP-glucose + validoxylamine A <=> UDP + Valimon (rxn37406, EC 2.4.1.338)
- O2 + 2-Oxoglutarate + validoxylamine A => CO2 + Succinate + validoxylamine B (rxn53937)